CTNND1: innate immunity interactions
Curated in InnateDB. Organism: Homo sapiens.

- APP physically associates with CTNND1 (physical association). protein array, PMID 21832049